EC 3.1.2.16: citrate-lyase deacetylase

Other names: [citrate-(pro-3S)-lyase] thioesterase; [citrate-(pro-3S)-lyase] thiolesterase; acetyl-S-(acyl-carrier protein) enzyme thioester hydrolase; citrate lyase deacetylase
Class: Hydrolases (EC 3.-.-.-) > Acting on ester bonds (EC 3.1.-.-) > Thiolester hydrolases (EC 3.1.2.-)
Reaction catalysed:
- acetyl-[citrate lyase ACP] + H2O = holo-[citrate lyase ACP] + acetate + H(+)
Rhea reactions: acetyl-[citrate lyase ACP] + H2O = holo-[citrate lyase ACP] + acetate + H(+) (RHEA:13657)
Comments:
- In the proteobacterium Rubrivivax gelatinosus, this enzyme modulates the activity of EC 4.1.3.6 by converting it from its active acetyl form into its inactive thiol form by removal of its acetyl groups.
- The activity of citrate-lyase deacetylase is itself inhibited by L-glutamate.
